diaoxinxuekang
Rattus norvegicus, Comparative Toxicogenomics Database, MeSH C083097

Effects on cell and tissue processes:
- diaoxinxuekang inhibits the reaction [[Dietary Fats affects cholesterol metabolic process] which results in increased abundance of Cholesterol], in Serum (PMID 37648050)
- diaoxinxuekang inhibits the reaction [[Dietary Fats affects cholesterol metabolic process] which results in increased abundance of Cholesterol, LDL], in Serum (PMID 37648050)
- diaoxinxuekang inhibits the reaction [Dietary Fats results in decreased glutathione peroxidase activity], in Serum (PMID 37648050)
- diaoxinxuekang inhibits the reaction [[Dietary Fats results in increased lipid oxidation] which results in increased abundance of Malondialdehyde], in Liver (PMID 37648050)
- diaoxinxuekang inhibits the reaction [Dietary Fats results in decreased superoxide dismutase activity], in Liver (PMID 37648050)
- diaoxinxuekang inhibits the reaction [[Dietary Fats affects triglyceride metabolic process] which results in increased abundance of Triglycerides], in Serum (PMID 37648050)
